SLC4A4: pathway-derived functional interactions
Reactome functional interaction network. Organism: Homo sapiens.

SLC4A4 is acted on by [activation] AHCYL2.